N(4)-(alpha-D-Man-(1->2)-alpha-D-Man-(1->2)-alpha-D-Man-(1->3)-[alpha-D-Man-(1->3)-[alpha-D-Man-(1->2)-alpha-D-Man-(1->6)]-alpha-D-Man-(1->6)]-beta-D-Man-(1->4)-beta-D-GlcNAc-(1->4)-beta-D-GlcNAc)-L-asparaginyl-[protein] (N-glucan mannose isomer 8A1,2,3B1,3) + H2O = N(4)-(alpha-D-Man-(1->2)-alpha-D-Man-(1->3)-[alpha-D-Man-(1->3)-[alpha-D-Man-(1->6)]-alpha-D-Man-(1->2)-alpha-D-Man-(1->6)]-beta-D-Man-(1->4)-beta-D-GlcNAc-(1->4)-beta-D-GlcNAc)-L-asparaginyl-[protein] (N-glucan mannose isomer 7A1,2,3B1) + beta-D-mannose
Rhea reaction RHEA:56032

Left side:
- N(4)-(alpha-D-Man-(1->2)-alpha-D-Man-(1->2)-alpha-D-Man-(1->3)-[alpha-D-Man-(1->3)-[alpha-D-Man-(1->2)-alpha-D-Man-(1->6)]-alpha-D-Man-(1->6)]-beta-D-Man-(1->4)-beta-D-GlcNAc-(1->4)-beta-D-GlcNAc)-L-asparaginyl-[protein] (N-glucan mannose isomer 8A1,2,3B1,3): GENERIC:14358; reactive part N(4)-{alpha-D-Man-(1->2)-alpha-D-Man-(1->2)-alpha-D-Man-(1->3)-[alpha-D-Man-(1->3)-[alpha-D-Man-(1->2)-alpha-D-Man-(1->6)]-alpha-D-Man-(1->6)]-beta-D-Man-(1->4)-beta-D-GlcNAc-(1->4)-beta-D-GlcNAc}-L-Asn residue (CHEBI:60628)
- H2O [water]: CHEBI:15377; formula H2O, charge 0; SMILES O
Right side:
- N(4)-(alpha-D-Man-(1->2)-alpha-D-Man-(1->3)-[alpha-D-Man-(1->3)-[alpha-D-Man-(1->6)]-alpha-D-Man-(1->2)-alpha-D-Man-(1->6)]-beta-D-Man-(1->4)-beta-D-GlcNAc-(1->4)-beta-D-GlcNAc)-L-asparaginyl-[protein] (N-glucan mannose isomer 7A1,2,3B1): GENERIC:14362; reactive part N(4)-(alpha-D-Man-(1->2)-alpha-D-Man-(1->3)-[alpha-D-Man-(1->3)-[alpha-D-Man-(1->6)]-alpha-D-Man-(1->2)-alpha-D-Man-(1->6)]-beta-D-Man-(1->4)-beta-D-GlcNAc-(1->4)-beta-D-GlcNAc)-L-Asn residue (CHEBI:60637)
- beta-D-mannose [β-D-mannose]: CHEBI:28563; formula C6H12O6, charge 0; SMILES OC[C@H]1O[C@@H](O)[C@@H](O)[C@@H](O)[C@@H]1O
Reaction SMILES (left to right): *N[C@@H](CC(=O)N[C@@H]1O[C@H](CO)[C@@H](O[C@@H]2O[C@H](CO)[C@@H](O[C@@H]3O[C@H](CO[C@H]4O[C@H](CO[C@H]5O[C@H](CO)[C@@H](O)[C@H](O)[C@@H]5O[C@H]5O[C@H](CO)[C@@H](O)[C@H](O)[C@@H]5O)[C@@H](O)[C@H](O[C@H]5O[C@H](CO)[C@@H](O)[C@H](O)[C@@H]5O)[C@@H]4O)[C@@H](O)[C@H](O[C@H]4O[C@H](CO)[C@@H](O)[C@H](O)[C@@H]4O[C@H]4O[C@H](CO)[C@@H](O)[C@H](O)[C@@H]4O[C@H]4O[C@H](CO)[C@@H](O)[C@H](O)[C@@H]4O)[C@@H]3O)[C@H](O)[C@H]2NC(C)=O)[C@H](O)[C@H]1NC(C)=O)C(*)=O.[H]O[H]>>*N[C@@H](CC(=O)N[C@@H]1O[C@H](CO)[C@@H](O[C@@H]2O[C@H](CO)[C@@H](O[C@@H]3O[C@H](CO[C@H]4O[C@H](CO[C@H]5O[C@H](CO)[C@@H](O)[C@H](O)[C@@H]5O[C@H]5O[C@H](CO)[C@@H](O)[C@H](O)[C@@H]5O)[C@@H](O)[C@H](O[C@H]5O[C@H](CO)[C@@H](O)[C@H](O)[C@@H]5O)[C@@H]4O)[C@@H](O)[C@H](O[C@H]4O[C@H](CO)[C@@H](O)[C@H](O)[C@@H]4O[C@H]4O[C@H](CO)[C@@H](O)[C@H](O)[C@@H]4O)[C@@H]3O)[C@H](O)[C@H]2NC(C)=O)[C@H](O)[C@H]1NC(C)=O)C(*)=O.OC[C@H]1O[C@@H](O)[C@@H](O)[C@@H](O)[C@@H]1O
Status: approved, chemically balanced.
Cross-references: MetaCyc RXN-18926
Comment: RHEA:56032 part-of RHEA:56028

Literature: PMID:9592125, PMID:10915796, PMID:9719679, PMID:19181540, PMID:500665, PMID:7061502, PMID:7588811
